MNXR123134: beta-ketoacyl-[acyl-carrier-protein] synthase II

Reaction: O-[S-3-oxo-(5Z-dodecenoylpantetheine)-4'-phosphoryl]-L-serine residue + CO2 + a soluble [acyl-carrier protein] = O-(S-(3Z)-decenoylpantetheine-4'-phosphoryl)-L-serine residue + H(+) + a malonyl-[acp]
Mass and charge balanced.
EC numbers: 2.3.1.179 (beta-ketoacyl-[acyl-carrier-protein] synthase II); 2.3.1.41 (beta-ketoacyl-[acyl-carrier-protein] synthase I)

The same reaction in each source database:
- MetaCyc RXN0-2141: a (3Z)-dec-3-enoyl-[acp] + a malonyl-[acp] + H+ => a (5Z)-3-oxododec-5-enoyl-[acp] + a soluble [acyl-carrier protein] + CO2
